RPL7P24 (Homo sapiens): relations recorded in Comparative Toxicogenomics Database

RPL7P24 is affected by S-(1,2-dichlorovinyl)-L-cysteine [PMID 35811015]; lipopolysaccharide [PMID 35811015].